Complex: STAT2/STAT6 complex
Organism: Homo sapiens
Complex Portal accession: CPX-6047
Assembly: Heterodimer

Signal transducer and transcription activator that mediates cellular responses to interleukins and other growth factors. It mediates the response to IL4 (P05112) and type I interferon.

Properties: Tyrosine phosphorylation enhances phosphor-Tyr:SH2 domain interactions and DNA-binding affinity.

Gene Ontology: DNA-binding transcription factor activity (GO:0003700); RNA polymerase II transcription regulator complex (GO:0090575); receptor signaling pathway via JAK-STAT (GO:0007259); RNA polymerase II transcription regulatory region sequence-specific DNA binding (GO:0000977); positive regulation of transcription by RNA polymerase II (GO:0045944)

Components:
1. STAT6 (Signal transducer and activator of transcription 6, UniProt P42226), 1 copy
2. STAT2 (Signal transducer and activator of transcription 2, UniProt P52630), 1 copy

Evidence: biological system reconstruction evidence based on inference from background scientific knowledge used in manual assertion (ECO:0005547)
References: PMID 24058793